Regulated entity: DRD5
Type: protein
Organism: Homo sapiens
Identifier: P21918
Protein name: Dopamine receptor D5

Curated causal relations that act on it:
1. dopamine (small molecule) up-regulates the activity of DRD5 by chemical activation.
  Evidence (PMID 31160049; Homo sapiens, HEK-293A cell; Ligand-GPCR dataset): Here we systematically quantified ligand-induced interactions between 148 GPCRs and all 11 unique G alpha subunit C-termini. For each receptor, we probed chimeric G alpha subunit activation via a transforming growth factor-alpha (TGF alpha) shedding response in HEK293 cells lacking endogenous Gq/11- and G12/13- signaling.   We defined positive coupling if any member of the subfamily scored LogRAi ≥ -1 and negative coupling if all of the members scored LogRAi < -1 (Figure 3A-B). ROC analysis gives AUC = 0.78 (Figure S4A) when considering high-confidence known coupling data and suggested a threshold of LogRAi ≥ -1.0 for defining true couplings.   The score associated to this interaction has a LogRAi ≥ -1.0.